Defective CYP2U1 causes SPG56

Organism: Homo sapiens
Source: Reactome R-HSA-5579011

Cytochrome P450 2U1 (CYP2U1) catalyses the hydroxylation of arachidonic acid, docosahexaenoic acid and other long chain fatty acids, generating bioactive eicosanoid derivatives which may play an important physiological role in fatty acid signaling processes. Defects in CYP2U1 can cause Spastic paraplegia 56, autosomal recessive (SPG56; MIM:615030), a neurodegenerative disorder characterised by a slow, gradual, progressive weakness and spasticity of the lower limbs (Tesson et al. 2012, Fink 2013).
References, PMID: 23897027, 23176821

Parent pathway: Metabolic disorders of biological oxidation enzymes

Steps:

1. Defective CYP2U1 does not omega-hydroxylate ARA
Failed reaction: it does not take place, and no products form. Normal inputs: NADPH + H+ + O2 + AA
Location: endoplasmic reticulum lumen
Defective catalyst: CYP2U1 mutants [endoplasmic reticulum membrane], lacking its normal monooxygenase activity
Cytochrome P450 2U1 (CYP2U1) catalyses the hydroxylation of arachidonic acid, docosahexaenoic acid and other long chain fatty acids, generating bioactive eicosanoid derivatives which may play an important physiological role in fatty acid signaling processes. Defects in CYP2U1 can cause Spastic paraplegia 56, autosomal recessive (SPG56; MIM:615030), a neurodegenerative disorder characterised by a slow, gradual, progressive weakness and spasticity of the lower limbs (Tesson et al. 2012, Fink 2013). CYP2U1 mutations that cause SPG56 are D316V, E380G, C262R, R488W and L21Wfs*19 (Tesson et al. 2012).
Where:
  AA = arachidonate
  CYP2U1 mutants = any of CYP2U1 C262R, CYP2U1 D316V, CYP2U1 E380G, CYP2U1 L21Wfs*19, CYP2U1 R488W
  CYP2U1 L21Wfs*19: with Replacement of residues 21 to 38 by WGCCGWTPAGARCCYAAS
References, PMID: 23897027, 23176821

Members (1): CYP2U1